Pentose and glucuronate interconversions in Clostridium luticellarii
Subsystem of Scott2024 - Genome-scale metabolic model of Clostridium luticellarii (BioModels MODEL2411260001), a genome-scale metabolic model of Clostridium luticellarii. It holds 6 reactions and 6 genes.
The model assigns no subsystems; reactions are grouped by the KEGG pathway of their KEGG reaction, so a group may be only a fragment of its pathway.

1. UTP-glucose-1-phosphate uridylyltransferase (irreversible), EC 2.7.7.9, 2.7.7.64
   D-Glucose 1-phosphate + H+ + UTP <-> Diphosphate + UDPglucose  (cytosol)
   Genes: CLJU_RS02205 [PRR86844.1]

2. UDPglucose 6-dehydrogenase, EC 1.1.1.22
   H2O + 2 NAD+ + UDPglucose -> 3 H+ + 2 NADH + UDP-D-glucuronate  (cytosol)
   Genes: CLJU_RS16810 [PRR86287.1]

3. L-ribulokinase (L-ribulose), EC 2.7.1.16
   ATP + L-Ribulose -> ADP + H+ + L-Ribulose 5-phosphate  (cytosol)
   Genes: CLJU_RS00595 [PRR84892.1]

4. L-ribulose-phosphate 4-epimerase, EC 5.1.3.4
   L-Ribulose 5-phosphate <-> D-Xylulose 5-phosphate  (cytosol)
   Genes: araD [PRR84895.1]

5. Ribulose 5-phosphate 3-epimerase, EC 5.1.3.1
   D-Ribulose 5-phosphate <-> D-Xylulose 5-phosphate  (cytosol)
   Genes: CLJU_RS06205 [PRR86430.1]

6. Xylulokinase, EC 2.7.1.17
   ATP + D-Xylulose -> ADP + H+ + D-Xylulose 5-phosphate  (cytosol)
   Genes: CLJU_RS05675 [PRR85059.1]

Genes: CLJU_RS02205, CLJU_RS00595, araD, CLJU_RS06205, CLJU_RS16810, CLJU_RS05675